Organism: Homo sapiens
Source: CORUM
Cell line: HEK293 cells
Purification: x-ray crystallography
Reference: PMID 27626375

Subunits (1):
- P2RX3 (purinergic receptor P2X 3): P2X purinoceptor 3; 3 copies

Complex: P2RX3 homotrimer
P2X receptors are trimeric, non-selective cation channels activated by ATP that have important roles in the cardiovascular, neuronal and immune systems. The P2X3 receptor is an ATP-gated ion channel expressed by sensory afferent neurons and is used as a target to treat chronic sensitisation conditions (PMID: 30927255).
Functions: purinergic nucleotide receptor activity; extracellularly ATP-gated monoatomic cation channel activity; calcium ion transmembrane transport
Drugs: MK-7254 (gefapixant) ist a first-class, selective, reversible, and oraly available P2X3 and P2X2-3 receptor antagonist with in vivo efficacy for the relief of inflammatory, osteoarthritic, and neuropathic pain. Gefapixant acts via negative allosteric modulation (PMID: 30927255).
